enviPath rule 1-Chlorinated-2,2-bis-(4`-chlorophenyl)ethane derivative > bis-(4`-Chlorophenyl)ethylene derivative: [H][C:6]([c:12]1[c:11][c:10][c:9](-[#9,#17,#35,#53:19])[c:8][c:7]1)([c:13]1[c:14][c:18][c:17](-[#9,#17,#35,#53:20])[c:16][c:15]1)[C:5]([#1,#17,#35,#53])([#1,#17,#35,#53:3])[#1,#17,#35,#53:4]>>[#1,#17,#35,#53:3]\[#6:5](-[#1,#17,#35,#53:4])=[#6:6](\[c:12]1[c:11][c:10][c:9](-[#9,#17,#35,#53:19])[c:8][c:7]1)-[c:13]1[c:14][c:18][c:17](-[#9,#17,#35,#53:20])[c:16][c:15]1

[H][C:6]([c:12]1[c:11][c:10][c:9](-[#9,#17,#35,#53:19])[c:8][c:7]1)([c:13]1[c:14][c:18][c:17](-[#9,#17,#35,#53:20])[c:16][c:15]1)[C:5]([#1,#17,#35,#53])([#1,#17,#35,#53:3])[#1,#17,#35,#53:4]
[#1,#17,#35,#53:3]\[#6:5](-[#1,#17,#35,#53:4])=[#6:6](\[c:12]1[c:11][c:10][c:9](-[#9,#17,#35,#53:19])[c:8][c:7]1)-[c:13]1[c:14][c:18][c:17](-[#9,#17,#35,#53:20])[c:16][c:15]1